Starch biosynthesis in Antirrhinum majus (Garden snapdragon)

Class: Glycan biosynthesis

Member: Granule-bound starch synthase 1, chloroplastic/amyloplastic, gene WAXY, UniProt O82627, EC 2.4.1.21
  [(1->4)-alpha-D-glucosyl](n) + ADP-alpha-D-glucose = [(1->4)-alpha-D-glucosyl](n+1) + ADP + H(+) [RHEA:18189]
  Location: Plastid, chloroplast. Plastid, amyloplast
